L-arginine biosynthesis in Brucella melitensis biotype 1 (strain ATCC 23456 / CCUG 17765 / NCTC 10094 / 16M)

Class: Amino-acid biosynthesis

Sub-pathway: L-ornithine and N-acetyl-L-glutamate from L-glutamate and N(2)-acetyl-L-ornithine (cyclic)
Step 1 of 1: Arginine biosynthesis bifunctional protein ArgJ, gene argJ (BMEI0124), UniProt Q8YJF9, EC 2.3.1.35, 2.3.1.1
  N(2)-acetyl-L-ornithine + L-glutamate = N-acetyl-L-glutamate + L-ornithine [RHEA:15349]
  L-glutamate + acetyl-CoA = N-acetyl-L-glutamate + CoA + H(+) [RHEA:24292]
  Location: Cytoplasm
  Evidence for the pathway: by sequence model

Sub-pathway: N(2)-acetyl-L-ornithine from L-glutamate
Step 1 of 4: Arginine biosynthesis bifunctional protein ArgJ, gene argJ (BMEI0124), UniProt Q8YJF9, EC 2.3.1.35, 2.3.1.1
  N(2)-acetyl-L-ornithine + L-glutamate = N-acetyl-L-glutamate + L-ornithine [RHEA:15349]
  L-glutamate + acetyl-CoA = N-acetyl-L-glutamate + CoA + H(+) [RHEA:24292]
  Location: Cytoplasm
  Evidence for the pathway: by sequence model
Step 2 of 4: Acetylglutamate kinase, gene argB (BMEII0273), UniProt Q8YDA5, EC 2.7.2.8
  N-acetyl-L-glutamate + ATP = N-acetyl-L-glutamyl 5-phosphate + ADP [RHEA:14629]
  Location: Cytoplasm
  Evidence for the pathway: by sequence model
Step 3 of 4: N-acetyl-gamma-glutamyl-phosphate reductase, gene argC (BMEI1171), UniProt Q8YGI8, EC 1.2.1.38
  N-acetyl-L-glutamate 5-semialdehyde + phosphate + NADP(+) = N-acetyl-L-glutamyl 5-phosphate + NADPH + H(+) [RHEA:21588]
  Location: Cytoplasm
  Function: Catalyzes the NADPH-dependent reduction of N-acetyl-5-glutamyl phosphate to yield N-acetyl-L-glutamate 5-semialdehyde.
  Evidence for the pathway: by sequence model
Step 4 of 4: Acetylornithine aminotransferase, gene argD (BMEI1621), UniProt P63566, EC 2.6.1.11
  N(2)-acetyl-L-ornithine + 2-oxoglutarate = N-acetyl-L-glutamate 5-semialdehyde + L-glutamate [RHEA:18049]
  Cofactors: pyridoxal 5'-phosphate
  Location: Cytoplasm
  Evidence for the pathway: by sequence model

Sub-pathway: carbamoyl phosphate from bicarbonate
Step 1 of 1: Carbamoyl phosphate synthase small chain, gene carA (BMEI0526), UniProt Q8YIB8, EC 6.3.5.5
  hydrogencarbonate + L-glutamine + 2 ATP + H2O = carbamoyl phosphate + L-glutamate + 2 ADP + phosphate + 2 H(+) [RHEA:18633]
  L-glutamine + H2O = L-glutamate + NH4(+) [RHEA:15889]
  Function: Small subunit of the glutamine-dependent carbamoyl phosphate synthetase (CPSase). CPSase catalyzes the formation of carbamoyl phosphate from the ammonia moiety of glutamine, carbonate, and phosphate donated by ATP, constituting the first step of 2 biosynthetic pathways, one leading to arginine and/or urea and the other to pyrimidine nucleotides. The small subunit (glutamine amidotransferase) binds and cleaves glutamine to supply the large subunit with the substrate ammonia.
  Evidence for the pathway: by sequence model
Step 1 of 1: Carbamoyl phosphate synthase large chain, gene carB (BMEI0522), UniProt Q8YIC2, EC 6.3.4.16, 6.3.5.5
  hydrogencarbonate + L-glutamine + 2 ATP + H2O = carbamoyl phosphate + L-glutamate + 2 ADP + phosphate + 2 H(+) [RHEA:18633]
  hydrogencarbonate + NH4(+) + 2 ATP = carbamoyl phosphate + 2 ADP + phosphate + 2 H(+) [RHEA:18029]
  Cofactors: Mg(2+), Mn(2+)
  Function: Large subunit of the glutamine-dependent carbamoyl phosphate synthetase (CPSase). CPSase catalyzes the formation of carbamoyl phosphate from the ammonia moiety of glutamine, carbonate, and phosphate donated by ATP, constituting the first step of 2 biosynthetic pathways, one leading to arginine and/or urea and the other to pyrimidine nucleotides. The large subunit (synthetase) binds the substrates ammonia (free or transferred from glutamine from the small subunit), hydrogencarbonate and ATP and carries out an ATP-coupled ligase reaction, activating hydrogencarbonate by forming carboxy phosphate which reacts with ammonia to form carbamoyl phosphate.
  Evidence for the pathway: by sequence model

Sub-pathway: L-arginine from L-ornithine and carbamoyl phosphate
Step 1 of 3: Ornithine carbamoyltransferase, gene argF (BMEI1620), UniProt Q8YFA2, EC 2.1.3.3
  carbamoyl phosphate + L-ornithine = L-citrulline + phosphate + H(+) [RHEA:19513]
  Location: Cytoplasm
  Evidence for the pathway: by sequence model
Step 2 of 3: Argininosuccinate synthase, gene argG (BMEI1870), UniProt Q8YEK8, EC 6.3.4.5
  L-citrulline + L-aspartate + ATP = 2-(N(omega)-L-arginino)succinate + AMP + diphosphate + H(+) [RHEA:10932]
  Location: Cytoplasm
  Evidence for the pathway: by sequence model
Step 3 of 3: Argininosuccinate lyase, gene argH (BMEI0086), UniProt Q8YJJ7, EC 4.3.2.1
  2-(N(omega)-L-arginino)succinate = fumarate + L-arginine [RHEA:24020]
  Location: Cytoplasm
  Evidence for the pathway: by sequence model
